EC 2.3.1.2: imidazole N-acetyltransferase

Reaction catalysed:
- 1H-imidazole + acetyl-CoA = N-acetylimidazole + CoA
Other names: imidazole acetylase
Comments:
- Also acts with propanoyl-CoA.
Class: Transferases (EC 2.-.-.-) > Acyltransferases (EC 2.3.-.-) > Transferring groups other than amino-acyl groups (EC 2.3.1.-)
Rhea reactions: 1H-imidazole + acetyl-CoA = N-acetylimidazole + CoA (RHEA:15813)
